EC 6.3.4.6: urea carboxylase

Reaction catalysed:
- urea + hydrogencarbonate + ATP = urea-1-carboxylate + ADP + phosphate + H(+)
Other names: ATP--urea amidolyase; UALase; UCA; urea amidolyase; urea carboxylase (hydrolyzing); urease (ATP-hydrolyzing)
Comments:
- A biotinyl-protein.
- The yeast enzyme (but not that from green algae) is bifunctional (resulting from gene fusion) and also catalyzes the reaction of EC 3.5.1.54, thus bringing about the hydrolysis of urea to CO2 and NH3.
- cf. EC 6.3.4.26.
- Formerly EC 3.5.1.45.
Class: Ligases (EC 6.-.-.-) > Forming carbon-nitrogen bonds (EC 6.3.-.-) > Other carbon--nitrogen ligases (EC 6.3.4.-)
Rhea reactions: urea + hydrogencarbonate + ATP = urea-1-carboxylate + ADP + phosphate + H(+) (RHEA:20896)
Cofactors recorded on its proteins: biotin (3)
Pathways recorded on its proteins:
- Nitrogen metabolism; urea degradation; CO(2) and NH(3) from urea (allophanate route) (4)

Swiss-Prot proteins (3 in 3 organisms):
- Aspergillus nidulans (strain FGSC A4 / ATCC 38163 / CBS 112.46 / NRRL 194 / M139) (Emericella nidulans): lamA (P38095)
- Lachancea kluyveri (Yeast) (Saccharomyces kluyveri): DUR1,2 (A5H0J2)
- Saccharomyces cerevisiae (strain ATCC 204508 / S288c) (Baker's yeast): DUR1,2 (P32528)
